tabun
Cavia, Comparative Toxicogenomics Database, MeSH C009374

Tabun results in decreased activity of protein:
- ACHE (PMID 20888357)
